5-hexyloxy-3',4'-dihydroxy-6,7-dimethoxyflavone 4'-phosphate
Cavia porcellus, Comparative Toxicogenomics Database, MeSH C058691

5-hexyloxy-3',4'-dihydroxy-6,7-dimethoxyflavone 4'-phosphate analog results in decreased activity of protein:
- ALOX5 (PMID 2724698)
